# Potassium voltage-gated channel subfamily H member 1 (gene KCNH1, UniProt O18965, BMDBP02625)

Organism: Bos taurus
Type: enzyme
General function: Signal transduction mechanisms
Specific function: Pore-forming (alpha) subunit of a voltage-gated delayed rectifier potassium channel (PubMed:9524140). Channel properties are modulated by subunit assembly. Mediates IK(NI) current in myoblasts. Involved in the regulation of cell proliferation and differentiation, in particular adipogenic and osteogenic differentiation in bone marrow-derived mesenchymal stem cells (MSCs) (By similarity).

## Associated metabolites
Potassium